olivetol biosynthesis

Organisms with evidence: Cannabis sativa
Source: PlantCyc 17.0

Identifier: PWY-7105
Pathway class: Terpenophenolic Biosynthesis
Linked pathways: hexanoyl-CoA -> cannabinoid biosynthesis
Expected taxonomic range: Cannabis
References: PMID 22802619, 9607329, 19454282, 18854334

Summary:
One of the key intermediates in cannabinoid biosynthesis is olivetolate from which through condensation with geranyl diphosphate the variety of known cannabinoids in Cannabis sativa is formed. The elucidation of the biosynthetic route leading to olivetolate, i.e. identifying the presumed polyketide synthase(s) involved in the pathway has been the focus of research in the area of terpenophenolics biosyntheses. However, the isolated and characterized polyketide synthases did not produce olivetolate but olivetol ( and α-pyrones [PMID 19454282] instead. However, olivetolate is the only substrate accepted by the geranylpyrophosphate:olivetolate geranyltransferase (GOT) ([PMID 9607329] and its decarboxylation product olivetol is unsuitable for prenylation. It has been found that the olivetol synthase (OLS) isolated from Cannabis sativa [PMID 19454282] catalyzed the formation of the by-products olivetol, tetraketide pyrone and triketide pyrone when incubated with hexanoyl-CoA in vitro which are no natural compounds in Cannabis (this pathway). Only in concert with the olivetolic acid cyclase (OAC) ([PMID 22802619]) can OLS also mediate the catalyzation of olivetolate (see cannabinoid biosynthesis). Several PKS enzymes are present in the Cannabis sativa plants. The characteristic metabolites, cannabinoids and flavonoids are formed in the glandular trichomes of the bracts. The metabolites accumulate in the bracts during the reproductive stages and the various polyketide synthases such as chalcone synthase, stilbene synthase, phlorisovalerophenone synthase, isobutyrophenone synthase, olivetol synthase and olivetolic acid cyclase are also found in these anatomical structures [PMID 18854334] [PMID 19454282] [PMID 22802619].

Reaction steps:
1. hexanoyl-CoA + malonyl-CoA + H+ => 3,5-dioxodecanoyl-CoA + coenzyme A + CO2 (RXN-13662)
   enzyme: 3,5-dioxodecanoyl-CoA synthase [Cannabis sativa], encoded by OLS; evidence: PMID 22802619, 19454282. Note: The cDNA encoding a novel type III polyketide synthase (PKS) involved in the first steps of the cannabinoid biosynthesis was cloned from expanding leaves of Cannabis sativa. The PKS was named olivetol synthase (OLS) reflecting the final products OLS catalyzed, i.e. olivetol which is the decarboxylated form of olivetolate. Other by-products of OLS were tetraketide pyrone and triketide pyrone. When OLS works in the presence of the olivetolic acid cyclase (OAC) ( the main intermediate of the cannabinoid biosynthesis, i.e. olivetolate is produced. However, the by-products are always formed independent of the presence of OAC. The cDNA was expressed in E. coli and biochemically characterized with N-acetylcysteamine (NAC) substrate analogs and CoA substrates. The homodimeric OLS did not accept aromatic CoA esters and was shown to prefer hexanoyl-CoA over other CoA esters with aliphatic side chains. The catalytic triad residues, Cys164-His303-Asn336, catalyzing chain elongation and being specific for chalcone synthase (CHS) is also present in OLS but amino acid differences in the active sites of CHS and OLS indicate that OLS is a novel enzyme derived from CHS. The expression profile demonstrated that OLS is mostly expressed in Cannabis flowers and rapidly expanding leaves. OLS catalyzed the decarboxylative-aldol condensation leading to olivetol with the highest catalytic efficiency (kcat/Km 1013 s^-1 M^-1) exhibiting a Km of 56.9 uM (hexanoyl-CoA) and Kcat of 0.058 s^-1. The hydrolytic release of poly-β-keto triketide and tetraketide intermediates followed by the spontaneous lactonization to form tetraketide pyrone (kcat/Km 280 s^-1 M^-1; Km 63.1 uM and Kcat of 0.018 s^-1) and triketide pyrone (kcat/Km 811 s^-1 M^-1; Km 60.8 uM and Kcat of 0.049 s^-1) was carried out with a much lower catalytic efficiency.
2. 3,5-dioxodecanoyl-CoA + malonyl-CoA + H+ => 3,5,7-trioxododecanoyl-CoA + coenzyme A + CO2 (RXN-13663)
   enzyme: 3,5,7-trioxododecanoyl-CoA synthase [Cannabis sativa], encoded by OLS; evidence: PMID 22802619, 19454282. Note: The cDNA encoding a novel type III polyketide synthase (PKS) involved in the first steps of the cannabinoid biosynthesis was cloned from expanding leaves of Cannabis sativa. The PKS was named olivetol synthase (OLS) reflecting the final products OLS catalyzed, i.e. olivetol which is the decarboxylated form of olivetolate. Other by-products of OLS were tetraketide pyrone and triketide pyrone. When OLS works in the presence of the olivetolic acid cyclase (OAC) ( the main intermediate of the cannabinoid biosynthesis, i.e. olivetolate is produced. However, the by-products are always formed independent of the presence of OAC. The cDNA was expressed in E. coli and biochemically characterized with N-acetylcysteamine (NAC) substrate analogs and CoA substrates. The homodimeric OLS did not accept aromatic CoA esters and was shown to prefer hexanoyl-CoA over other CoA esters with aliphatic side chains. The catalytic triad residues, Cys164-His303-Asn336, catalyzing chain elongation and being specific for chalcone synthase (CHS) is also present in OLS but amino acid differences in the active sites of CHS and OLS indicate that OLS is a novel enzyme derived from CHS. The expression profile demonstrated that OLS is mostly expressed in Cannabis flowers and rapidly expanding leaves. OLS catalyzed the decarboxylative-aldol condensation leading to olivetol with the highest catalytic efficiency (kcat/Km 1013 s^-1 M^-1) exhibiting a Km of 56.9 uM (hexanoyl-CoA) and Kcat of 0.058 s^-1. The hydrolytic release of poly-β-keto triketide and tetraketide intermediates followed by the spontaneous lactonization to form tetraketide pyrone (kcat/Km 280 s^-1 M^-1; Km 63.1 uM and Kcat of 0.018 s^-1) and triketide pyrone (kcat/Km 811 s^-1 M^-1; Km 60.8 uM and Kcat of 0.049 s^-1) was carried out with a much lower catalytic efficiency.
3. 3,5,7-trioxododecanoyl-CoA => olivetol + coenzyme A + CO2 (EC 4.4.1; RXN-13666)
   enzyme: olivetol synthase [Cannabis sativa], encoded by OLS; evidence: PMID 22802619, 19454282. Note: The cDNA encoding a novel type III polyketide synthase (PKS) involved in the first steps of the cannabinoid biosynthesis was cloned from expanding leaves of Cannabis sativa. The PKS was named olivetol synthase (OLS) reflecting the final products OLS catalyzed, i.e. olivetol which is the decarboxylated form of olivetolate. Other by-products of OLS were tetraketide pyrone and triketide pyrone. When OLS works in the presence of the olivetolic acid cyclase (OAC) ( the main intermediate of the cannabinoid biosynthesis, i.e. olivetolate is produced. However, the by-products are always formed independent of the presence of OAC. The cDNA was expressed in E. coli and biochemically characterized with N-acetylcysteamine (NAC) substrate analogs and CoA substrates. The homodimeric OLS did not accept aromatic CoA esters and was shown to prefer hexanoyl-CoA over other CoA esters with aliphatic side chains. The catalytic triad residues, Cys164-His303-Asn336, catalyzing chain elongation and being specific for chalcone synthase (CHS) is also present in OLS but amino acid differences in the active sites of CHS and OLS indicate that OLS is a novel enzyme derived from CHS. The expression profile demonstrated that OLS is mostly expressed in Cannabis flowers and rapidly expanding leaves. OLS catalyzed the decarboxylative-aldol condensation leading to olivetol with the highest catalytic efficiency (kcat/Km 1013 s^-1 M^-1) exhibiting a Km of 56.9 uM (hexanoyl-CoA) and Kcat of 0.058 s^-1. The hydrolytic release of poly-β-keto triketide and tetraketide intermediates followed by the spontaneous lactonization to form tetraketide pyrone (kcat/Km 280 s^-1 M^-1; Km 63.1 uM and Kcat of 0.018 s^-1) and triketide pyrone (kcat/Km 811 s^-1 M^-1; Km 60.8 uM and Kcat of 0.049 s^-1) was carried out with a much lower catalytic efficiency.
4. 3,5,7-trioxododecanoyl-CoA => tetraketide 2-pyrone + coenzyme A + H+ (EC 4.4.1; RXN-13665)
   enzyme: tetraketide pyrone synthase [Cannabis sativa], encoded by OLS; evidence: PMID 22802619, 19454282. Note: The cDNA encoding a novel type III polyketide synthase (PKS) involved in the first steps of the cannabinoid biosynthesis was cloned from expanding leaves of Cannabis sativa. The PKS was named olivetol synthase (OLS) reflecting the final products OLS catalyzed, i.e. olivetol which is the decarboxylated form of olivetolate. Other by-products of OLS were tetraketide pyrone and triketide pyrone. When OLS works in the presence of the olivetolic acid cyclase (OAC) ( the main intermediate of the cannabinoid biosynthesis, i.e. olivetolate is produced. However, the by-products are always formed independent of the presence of OAC. The cDNA was expressed in E. coli and biochemically characterized with N-acetylcysteamine (NAC) substrate analogs and CoA substrates. The homodimeric OLS did not accept aromatic CoA esters and was shown to prefer hexanoyl-CoA over other CoA esters with aliphatic side chains. The catalytic triad residues, Cys164-His303-Asn336, catalyzing chain elongation and being specific for chalcone synthase (CHS) is also present in OLS but amino acid differences in the active sites of CHS and OLS indicate that OLS is a novel enzyme derived from CHS. The expression profile demonstrated that OLS is mostly expressed in Cannabis flowers and rapidly expanding leaves. OLS catalyzed the decarboxylative-aldol condensation leading to olivetol with the highest catalytic efficiency (kcat/Km 1013 s^-1 M^-1) exhibiting a Km of 56.9 uM (hexanoyl-CoA) and Kcat of 0.058 s^-1. The hydrolytic release of poly-β-keto triketide and tetraketide intermediates followed by the spontaneous lactonization to form tetraketide pyrone (kcat/Km 280 s^-1 M^-1; Km 63.1 uM and Kcat of 0.018 s^-1) and triketide pyrone (kcat/Km 811 s^-1 M^-1; Km 60.8 uM and Kcat of 0.049 s^-1) was carried out with a much lower catalytic efficiency.
   follows step 2
5. 3,5-dioxodecanoyl-CoA => triketide 2-pyrone + coenzyme A + H+ (EC 4.4.1; RXN-13664)
   enzyme: triketide pyrone synthase [Cannabis sativa], encoded by OLS; evidence: PMID 22802619, 19454282. Note: The cDNA encoding a novel type III polyketide synthase (PKS) involved in the first steps of the cannabinoid biosynthesis was cloned from expanding leaves of Cannabis sativa. The PKS was named olivetol synthase (OLS) reflecting the final products OLS catalyzed, i.e. olivetol which is the decarboxylated form of olivetolate. Other by-products of OLS were tetraketide pyrone and triketide pyrone. When OLS works in the presence of the olivetolic acid cyclase (OAC) ( the main intermediate of the cannabinoid biosynthesis, i.e. olivetolate is produced. However, the by-products are always formed independent of the presence of OAC. The cDNA was expressed in E. coli and biochemically characterized with N-acetylcysteamine (NAC) substrate analogs and CoA substrates. The homodimeric OLS did not accept aromatic CoA esters and was shown to prefer hexanoyl-CoA over other CoA esters with aliphatic side chains. The catalytic triad residues, Cys164-His303-Asn336, catalyzing chain elongation and being specific for chalcone synthase (CHS) is also present in OLS but amino acid differences in the active sites of CHS and OLS indicate that OLS is a novel enzyme derived from CHS. The expression profile demonstrated that OLS is mostly expressed in Cannabis flowers and rapidly expanding leaves. OLS catalyzed the decarboxylative-aldol condensation leading to olivetol with the highest catalytic efficiency (kcat/Km 1013 s^-1 M^-1) exhibiting a Km of 56.9 uM (hexanoyl-CoA) and Kcat of 0.058 s^-1. The hydrolytic release of poly-β-keto triketide and tetraketide intermediates followed by the spontaneous lactonization to form tetraketide pyrone (kcat/Km 280 s^-1 M^-1; Km 63.1 uM and Kcat of 0.018 s^-1) and triketide pyrone (kcat/Km 811 s^-1 M^-1; Km 60.8 uM and Kcat of 0.049 s^-1) was carried out with a much lower catalytic efficiency.
   follows step 1

Genes (1): OLS
